MNXR168973: 1-hydroxy-2-isopentenylcarotenoid 3,4-desaturase

Reaction: AH2 + bisanhydrobacterioruberin = dihydrobisanhydrobacterioruberin + A
Not balanced or not checked.
EC numbers: 1.3.99.37 (1-hydroxy-2-isopentenylcarotenoid 3,4-desaturase)

The same reaction in each source database:
- Rhea 46972: dihydrobisanhydrobacterioruberin + A = bisanhydrobacterioruberin + AH2
